Pathway figure: Pathways of the annotated DE genes and lincRNAs in the adipose tissues of high- and low-FE pigs
Paper: Transcriptome Analysis of Adipose Tissue Indicates That the cAMP Signaling Pathway Affects the Feed Efficiency of Pigs. Yueyuan Xu, et al. Genes (Basel). 2018 Jul;9(7):336. PMC6070815, F5
Candidate Homo sapiens genes, from OCR of the figure and alias matching: ATP2B2, VIPR2, GNAS, CALM3, PRKACA, PDE1A, LIPE, B4GALT6, NR4A3, ELOVL7, ABCD2, ABCB4

Caption: Potential pathways of the annotated DE genes and lincRNAs in the adipose tissues of high- and low-FE pigs. Red and pink colors indicate up-regulation in high-FE pigs (red, log2FC > 1; pink, 0 < log2FC < 1), while neon green and light green indicate down-regulation in high-FE pigs (neon green, log2FC < −1; light green, −1 < log2FC < 0).
